mimosinase
EC 4.3.3.8
Class: Lyases > Carbon-nitrogen lyases > Amine-lyases
Systematic name: (2S)-2-amino-3-[3-hydroxy-4-oxopyridin-1(4H)-yl]propanoate 3-hydroxy-4H-pyrid-4-one-lyase (2-aminoprop-2-enoate-forming)
Also called: mimosine amidohydrolase (incorrect)

[Reaction]
L-mimosine + H2O = 3-hydroxy-4H-pyrid-4-one + pyruvate + NH3 (overall reaction)
(1a) L-mimosine = 3-hydroxy-4H-pyrid-4-one + 2-aminoprop-2-enoate
(1b) 2-aminoprop-2-enoate = 2-iminopropanoate (spontaneous)
(1c) 2-iminopropanoate + H2O = pyruvate + NH3 (spontaneous)

[Reactions in KEGG]
2-Iminopropanoate + H2O <=> Pyruvate + Ammonia (R11099)
Dehydroalanine <=> 2-Iminopropanoate (R11100)
L-Mimosine + H2O <=> 3-Hydroxy-4H-pyrid-4-one + Pyruvate + Ammonia (R04350)
L-Mimosine <=> 3-Hydroxy-4H-pyrid-4-one + Dehydroalanine (R13116)

[Substrates]
L-mimosine; H2O; 2-aminoprop-2-enoate; 2-iminopropanoate

[Products]
3-hydroxy-4H-pyrid-4-one; pyruvate; NH3; 2-aminoprop-2-enoate; 2-iminopropanoate

[Comment]
A pyridoxal 5'-phosphate protein. The enzyme degrades the toxic amino acid L-mimosine. It cleaves a carbon-nitrogen bond, releasing 3-hydroxy-4H-pyrid-4-one and an unstable enamine product that tautomerizes to an imine form, which undergoes a hydrolytic deamination to form pyruvate and ammonia. It is thought to have evolved from EC 4.4.1.13, cysteine-S-conjugate beta-lyase. It has been described in both mimosine-producing plants and some bacteria.

[Orthologs]
mimosinase (K08079)
mimosinase (K26364)

[History]
EC 4.3.3.8 created 1989 as EC 3.5.1.61, transferred 2022 to EC 4.3.3.8

[References]
Tangendjaja B et al. Isolation of a mimosine degrading enzyme from Leucaena leaf. J Sci Food Agric 37:523-526 (1986)
Negi VS et al. A carbon-nitrogen lyase from Leucaena leucocephala catalyzes the first step of mimosine degradation. Plant Physiol 164:922-34 (2014) PMID:24351687
Oogai S et al. Molecular characterization of mimosinase and cystathionine beta-lyase in the Mimosoideae subfamily member Mimosa pudica. J Plant Res 132:667-680 (2019) PMID:31368041
Oogai S et al. Isolation and characterization of mimosine degrading enzyme from Arthrobacter sp. Ryudai-S1. World J Microbiol Biotechnol 38:172 (2022) PMID:35908235
